Signalling family: Glutamate signalling (part 2 of 2)
Organism: Mus musculus
Source: CellChatDB v2

Ligand -> receptor pairs (+ joins subunits):
1. Slc1a1+Gls2 -> Grm7 (non-protein signaling; PMID 24155668, 14612154)
2. Slc1a2+Gls2 -> Grm7 (non-protein signaling; PMID 24155668, 14612154)
3. Slc1a3+Gls2 -> Grm7 (non-protein signaling; PMID 24155668, 14612154)
4. Slc1a6+Gls2 -> Grm7 (non-protein signaling; PMID 24155668, 14612154)
5. Slc1a7+Gls2 -> Grm7 (non-protein signaling; PMID 24155668, 14612154)
6. Slc17a6+Gls -> Grm8 (non-protein signaling; PMID 24155668, 14612154)
7. Slc17a7+Gls -> Grm8 (non-protein signaling; PMID 24155668, 14612154)
8. Slc17a8+Gls -> Grm8 (non-protein signaling; PMID 24155668, 14612154)
9. Slc1a1+Gls -> Grm8 (non-protein signaling; PMID 24155668, 14612154)
10. Slc1a2+Gls -> Grm8 (non-protein signaling; PMID 24155668, 14612154)
11. Slc1a3+Gls -> Grm8 (non-protein signaling; PMID 24155668, 14612154)
12. Slc1a6+Gls -> Grm8 (non-protein signaling; PMID 24155668, 14612154)
13. Slc1a7+Gls -> Grm8 (non-protein signaling; PMID 24155668, 14612154)
14. Slc17a6+Gls2 -> Grm8 (non-protein signaling; PMID 24155668, 14612154)
15. Slc17a7+Gls2 -> Grm8 (non-protein signaling; PMID 24155668, 14612154)
16. Slc17a8+Gls2 -> Grm8 (non-protein signaling; PMID 24155668, 14612154)
17. Slc1a1+Gls2 -> Grm8 (non-protein signaling; PMID 24155668, 14612154)
18. Slc1a2+Gls2 -> Grm8 (non-protein signaling; PMID 24155668, 14612154)
19. Slc1a3+Gls2 -> Grm8 (non-protein signaling; PMID 24155668, 14612154)
20. Slc1a6+Gls2 -> Grm8 (non-protein signaling; PMID 24155668, 14612154)
21. Slc1a7+Gls2 -> Grm8 (non-protein signaling; PMID 24155668, 14612154)
22. Slc17a6+Gls -> Grik1+Grik4 (non-protein signaling; PMID 24155668, 31776169, 32594024)
23. Slc17a6+Gls -> Grik2+Grik4 (non-protein signaling; PMID 24155668, 31776169, 32594024)
24. Slc17a6+Gls -> Grik3+Grik4 (non-protein signaling; PMID 24155668, 31776169, 32594024)
25. Slc17a6+Gls -> Grik1+Grik5 (non-protein signaling; PMID 24155668, 31776169, 32594024)
26. Slc17a6+Gls -> Grik2+Grik5 (non-protein signaling; PMID 24155668, 31776169, 32594024)
27. Slc17a6+Gls -> Grik3+Grik5 (non-protein signaling; PMID 24155668, 31776169, 32594024)
28. Slc17a6+Gls -> Grin1+Grin2a (non-protein signaling; PMID 24155668, 31776169, 32594024)
29. Slc17a6+Gls -> Grin1+Grin2b (non-protein signaling; PMID 24155668, 31776169, 32594024)
30. Slc17a6+Gls -> Grin1+Grin2c (non-protein signaling; PMID 24155668, 31776169, 32594024)
31. Slc17a6+Gls -> Grin1+Grin2d (non-protein signaling; PMID 24155668, 31776169, 32594024)
32. Slc17a7+Gls -> Grik1+Grik4 (non-protein signaling; PMID 24155668, 31776169, 32594024)
33. Slc17a7+Gls -> Grik2+Grik4 (non-protein signaling; PMID 24155668, 31776169, 32594024)
34. Slc17a7+Gls -> Grik3+Grik4 (non-protein signaling; PMID 24155668, 31776169, 32594024)
35. Slc17a7+Gls -> Grik1+Grik5 (non-protein signaling; PMID 24155668, 31776169, 32594024)
36. Slc17a7+Gls -> Grik2+Grik5 (non-protein signaling; PMID 24155668, 31776169, 32594024)
37. Slc17a7+Gls -> Grik3+Grik5 (non-protein signaling; PMID 24155668, 31776169, 32594024)
38. Slc17a7+Gls -> Grin1+Grin2a (non-protein signaling; PMID 24155668, 31776169, 32594024)
39. Slc17a7+Gls -> Grin1+Grin2b (non-protein signaling; PMID 24155668, 31776169, 32594024)
40. Slc17a7+Gls -> Grin1+Grin2c (non-protein signaling; PMID 24155668, 31776169, 32594024)
41. Slc17a7+Gls -> Grin1+Grin2d (non-protein signaling; PMID 24155668, 31776169, 32594024)
42. Slc17a8+Gls -> Grik1+Grik4 (non-protein signaling; PMID 24155668, 31776169, 32594024)
43. Slc17a8+Gls -> Grik2+Grik4 (non-protein signaling; PMID 24155668, 31776169, 32594024)
44. Slc17a8+Gls -> Grik3+Grik4 (non-protein signaling; PMID 24155668, 31776169, 32594024)
45. Slc17a8+Gls -> Grik1+Grik5 (non-protein signaling; PMID 24155668, 31776169, 32594024)
46. Slc17a8+Gls -> Grik2+Grik5 (non-protein signaling; PMID 24155668, 31776169, 32594024)
47. Slc17a8+Gls -> Grik3+Grik5 (non-protein signaling; PMID 24155668, 31776169, 32594024)
48. Slc17a8+Gls -> Grin1+Grin2a (non-protein signaling; PMID 24155668, 31776169, 32594024)
49. Slc17a8+Gls -> Grin1+Grin2b (non-protein signaling; PMID 24155668, 31776169, 32594024)
50. Slc17a8+Gls -> Grin1+Grin2c (non-protein signaling; PMID 24155668, 31776169, 32594024)
51. Slc17a8+Gls -> Grin1+Grin2d (non-protein signaling; PMID 24155668, 31776169, 32594024)
52. Slc1a1+Gls -> Grik1+Grik4 (non-protein signaling; PMID 24155668, 31776169, 32594024)
53. Slc1a1+Gls -> Grik2+Grik4 (non-protein signaling; PMID 24155668, 31776169, 32594024)
54. Slc1a1+Gls -> Grik3+Grik4 (non-protein signaling; PMID 24155668, 31776169, 32594024)
55. Slc1a1+Gls -> Grik1+Grik5 (non-protein signaling; PMID 24155668, 31776169, 32594024)
56. Slc1a1+Gls -> Grik2+Grik5 (non-protein signaling; PMID 24155668, 31776169, 32594024)
57. Slc1a1+Gls -> Grik3+Grik5 (non-protein signaling; PMID 24155668, 31776169, 32594024)
58. Slc1a1+Gls -> Grin1+Grin2a (non-protein signaling; PMID 24155668, 31776169, 32594024)
59. Slc1a1+Gls -> Grin1+Grin2b (non-protein signaling; PMID 24155668, 31776169, 32594024)
60. Slc1a1+Gls -> Grin1+Grin2c (non-protein signaling; PMID 24155668, 31776169, 32594024)
61. Slc1a1+Gls -> Grin1+Grin2d (non-protein signaling; PMID 24155668, 31776169, 32594024)
62. Slc1a2+Gls -> Grik1+Grik4 (non-protein signaling; PMID 24155668, 31776169, 32594024)
63. Slc1a2+Gls -> Grik2+Grik4 (non-protein signaling; PMID 24155668, 31776169, 32594024)
64. Slc1a2+Gls -> Grik3+Grik4 (non-protein signaling; PMID 24155668, 31776169, 32594024)
65. Slc1a2+Gls -> Grik1+Grik5 (non-protein signaling; PMID 24155668, 31776169, 32594024)
66. Slc1a2+Gls -> Grik2+Grik5 (non-protein signaling; PMID 24155668, 31776169, 32594024)
67. Slc1a2+Gls -> Grik3+Grik5 (non-protein signaling; PMID 24155668, 31776169, 32594024)
68. Slc1a2+Gls -> Grin1+Grin2a (non-protein signaling; PMID 24155668, 31776169, 32594024)
69. Slc1a2+Gls -> Grin1+Grin2b (non-protein signaling; PMID 24155668, 31776169, 32594024)
70. Slc1a2+Gls -> Grin1+Grin2c (non-protein signaling; PMID 24155668, 31776169, 32594024)
71. Slc1a2+Gls -> Grin1+Grin2d (non-protein signaling; PMID 24155668, 31776169, 32594024)
72. Slc1a3+Gls -> Grik1+Grik4 (non-protein signaling; PMID 24155668, 31776169, 32594024)
73. Slc1a3+Gls -> Grik2+Grik4 (non-protein signaling; PMID 24155668, 31776169, 32594024)
74. Slc1a3+Gls -> Grik3+Grik4 (non-protein signaling; PMID 24155668, 31776169, 32594024)
75. Slc1a3+Gls -> Grik1+Grik5 (non-protein signaling; PMID 24155668, 31776169, 32594024)
76. Slc1a3+Gls -> Grik2+Grik5 (non-protein signaling; PMID 24155668, 31776169, 32594024)
77. Slc1a3+Gls -> Grik3+Grik5 (non-protein signaling; PMID 24155668, 31776169, 32594024)
78. Slc1a3+Gls -> Grin1+Grin2a (non-protein signaling; PMID 24155668, 31776169, 32594024)
79. Slc1a3+Gls -> Grin1+Grin2b (non-protein signaling; PMID 24155668, 31776169, 32594024)
80. Slc1a3+Gls -> Grin1+Grin2c (non-protein signaling; PMID 24155668, 31776169, 32594024)
81. Slc1a3+Gls -> Grin1+Grin2d (non-protein signaling; PMID 24155668, 31776169, 32594024)
82. Slc1a6+Gls -> Grik1+Grik4 (non-protein signaling; PMID 24155668, 31776169, 32594024)
83. Slc1a6+Gls -> Grik2+Grik4 (non-protein signaling; PMID 24155668, 31776169, 32594024)
84. Slc1a6+Gls -> Grik3+Grik4 (non-protein signaling; PMID 24155668, 31776169, 32594024)
85. Slc1a6+Gls -> Grik1+Grik5 (non-protein signaling; PMID 24155668, 31776169, 32594024)
86. Slc1a6+Gls -> Grik2+Grik5 (non-protein signaling; PMID 24155668, 31776169, 32594024)
87. Slc1a6+Gls -> Grik3+Grik5 (non-protein signaling; PMID 24155668, 31776169, 32594024)
88. Slc1a6+Gls -> Grin1+Grin2a (non-protein signaling; PMID 24155668, 31776169, 32594024)
89. Slc1a6+Gls -> Grin1+Grin2b (non-protein signaling; PMID 24155668, 31776169, 32594024)
90. Slc1a6+Gls -> Grin1+Grin2c (non-protein signaling; PMID 24155668, 31776169, 32594024)
91. Slc1a6+Gls -> Grin1+Grin2d (non-protein signaling; PMID 24155668, 31776169, 32594024)
92. Slc1a7+Gls -> Grik1+Grik4 (non-protein signaling; PMID 24155668, 31776169, 32594024)
93. Slc1a7+Gls -> Grik2+Grik4 (non-protein signaling; PMID 24155668, 31776169, 32594024)
94. Slc1a7+Gls -> Grik3+Grik4 (non-protein signaling; PMID 24155668, 31776169, 32594024)
95. Slc1a7+Gls -> Grik1+Grik5 (non-protein signaling; PMID 24155668, 31776169, 32594024)
96. Slc1a7+Gls -> Grik2+Grik5 (non-protein signaling; PMID 24155668, 31776169, 32594024)
97. Slc1a7+Gls -> Grik3+Grik5 (non-protein signaling; PMID 24155668, 31776169, 32594024)
98. Slc1a7+Gls -> Grin1+Grin2a (non-protein signaling; PMID 24155668, 31776169, 32594024)
99. Slc1a7+Gls -> Grin1+Grin2b (non-protein signaling; PMID 24155668, 31776169, 32594024)
100. Slc1a7+Gls -> Grin1+Grin2c (non-protein signaling; PMID 24155668, 31776169, 32594024)
101. Slc1a7+Gls -> Grin1+Grin2d (non-protein signaling; PMID 24155668, 31776169, 32594024)
102. Slc17a6+Gls2 -> Grik1+Grik4 (non-protein signaling; PMID 24155668, 31776169, 32594024)
103. Slc17a6+Gls2 -> Grik2+Grik4 (non-protein signaling; PMID 24155668, 31776169, 32594024)
104. Slc17a6+Gls2 -> Grik3+Grik4 (non-protein signaling; PMID 24155668, 31776169, 32594024)
105. Slc17a6+Gls2 -> Grik1+Grik5 (non-protein signaling; PMID 24155668, 31776169, 32594024)
106. Slc17a6+Gls2 -> Grik2+Grik5 (non-protein signaling; PMID 24155668, 31776169, 32594024)
107. Slc17a6+Gls2 -> Grik3+Grik5 (non-protein signaling; PMID 24155668, 31776169, 32594024)
108. Slc17a6+Gls2 -> Grin1+Grin2a (non-protein signaling; PMID 24155668, 31776169, 32594024)
109. Slc17a6+Gls2 -> Grin1+Grin2b (non-protein signaling; PMID 24155668, 31776169, 32594024)
110. Slc17a6+Gls2 -> Grin1+Grin2c (non-protein signaling; PMID 24155668, 31776169, 32594024)
111. Slc17a6+Gls2 -> Grin1+Grin2d (non-protein signaling; PMID 24155668, 31776169, 32594024)
112. Slc17a7+Gls2 -> Grik1+Grik4 (non-protein signaling; PMID 24155668, 31776169, 32594024)
113. Slc17a7+Gls2 -> Grik2+Grik4 (non-protein signaling; PMID 24155668, 31776169, 32594024)
114. Slc17a7+Gls2 -> Grik3+Grik4 (non-protein signaling; PMID 24155668, 31776169, 32594024)
115. Slc17a7+Gls2 -> Grik1+Grik5 (non-protein signaling; PMID 24155668, 31776169, 32594024)
116. Slc17a7+Gls2 -> Grik2+Grik5 (non-protein signaling; PMID 24155668, 31776169, 32594024)
117. Slc17a7+Gls2 -> Grik3+Grik5 (non-protein signaling; PMID 24155668, 31776169, 32594024)
118. Slc17a7+Gls2 -> Grin1+Grin2a (non-protein signaling; PMID 24155668, 31776169, 32594024)
119. Slc17a7+Gls2 -> Grin1+Grin2b (non-protein signaling; PMID 24155668, 31776169, 32594024)
120. Slc17a7+Gls2 -> Grin1+Grin2c (non-protein signaling; PMID 24155668, 31776169, 32594024)
121. Slc17a7+Gls2 -> Grin1+Grin2d (non-protein signaling; PMID 24155668, 31776169, 32594024)
122. Slc17a8+Gls2 -> Grik1+Grik4 (non-protein signaling; PMID 24155668, 31776169, 32594024)
123. Slc17a8+Gls2 -> Grik2+Grik4 (non-protein signaling; PMID 24155668, 31776169, 32594024)
124. Slc17a8+Gls2 -> Grik3+Grik4 (non-protein signaling; PMID 24155668, 31776169, 32594024)
125. Slc17a8+Gls2 -> Grik1+Grik5 (non-protein signaling; PMID 24155668, 31776169, 32594024)
126. Slc17a8+Gls2 -> Grik2+Grik5 (non-protein signaling; PMID 24155668, 31776169, 32594024)
127. Slc17a8+Gls2 -> Grik3+Grik5 (non-protein signaling; PMID 24155668, 31776169, 32594024)
128. Slc17a8+Gls2 -> Grin1+Grin2a (non-protein signaling; PMID 24155668, 31776169, 32594024)
129. Slc17a8+Gls2 -> Grin1+Grin2b (non-protein signaling; PMID 24155668, 31776169, 32594024)
130. Slc17a8+Gls2 -> Grin1+Grin2c (non-protein signaling; PMID 24155668, 31776169, 32594024)
131. Slc17a8+Gls2 -> Grin1+Grin2d (non-protein signaling; PMID 24155668, 31776169, 32594024)
132. Slc1a1+Gls2 -> Grik1+Grik4 (non-protein signaling; PMID 24155668, 31776169, 32594024)
133. Slc1a1+Gls2 -> Grik2+Grik4 (non-protein signaling; PMID 24155668, 31776169, 32594024)
134. Slc1a1+Gls2 -> Grik3+Grik4 (non-protein signaling; PMID 24155668, 31776169, 32594024)
135. Slc1a1+Gls2 -> Grik1+Grik5 (non-protein signaling; PMID 24155668, 31776169, 32594024)
136. Slc1a1+Gls2 -> Grik2+Grik5 (non-protein signaling; PMID 24155668, 31776169, 32594024)
137. Slc1a1+Gls2 -> Grik3+Grik5 (non-protein signaling; PMID 24155668, 31776169, 32594024)
138. Slc1a1+Gls2 -> Grin1+Grin2a (non-protein signaling; PMID 24155668, 31776169, 32594024)
139. Slc1a1+Gls2 -> Grin1+Grin2b (non-protein signaling; PMID 24155668, 31776169, 32594024)
140. Slc1a1+Gls2 -> Grin1+Grin2c (non-protein signaling; PMID 24155668, 31776169, 32594024)
141. Slc1a1+Gls2 -> Grin1+Grin2d (non-protein signaling; PMID 24155668, 31776169, 32594024)
142. Slc1a2+Gls2 -> Grik1+Grik4 (non-protein signaling; PMID 24155668, 31776169, 32594024)
143. Slc1a2+Gls2 -> Grik2+Grik4 (non-protein signaling; PMID 24155668, 31776169, 32594024)
144. Slc1a2+Gls2 -> Grik3+Grik4 (non-protein signaling; PMID 24155668, 31776169, 32594024)
145. Slc1a2+Gls2 -> Grik1+Grik5 (non-protein signaling; PMID 24155668, 31776169, 32594024)
146. Slc1a2+Gls2 -> Grik2+Grik5 (non-protein signaling; PMID 24155668, 31776169, 32594024)
147. Slc1a2+Gls2 -> Grik3+Grik5 (non-protein signaling; PMID 24155668, 31776169, 32594024)
148. Slc1a2+Gls2 -> Grin1+Grin2a (non-protein signaling; PMID 24155668, 31776169, 32594024)
149. Slc1a2+Gls2 -> Grin1+Grin2b (non-protein signaling; PMID 24155668, 31776169, 32594024)
150. Slc1a2+Gls2 -> Grin1+Grin2c (non-protein signaling; PMID 24155668, 31776169, 32594024)
151. Slc1a2+Gls2 -> Grin1+Grin2d (non-protein signaling; PMID 24155668, 31776169, 32594024)
152. Slc1a3+Gls2 -> Grik1+Grik4 (non-protein signaling; PMID 24155668, 31776169, 32594024)
153. Slc1a3+Gls2 -> Grik2+Grik4 (non-protein signaling; PMID 24155668, 31776169, 32594024)
154. Slc1a3+Gls2 -> Grik3+Grik4 (non-protein signaling; PMID 24155668, 31776169, 32594024)
155. Slc1a3+Gls2 -> Grik1+Grik5 (non-protein signaling; PMID 24155668, 31776169, 32594024)
156. Slc1a3+Gls2 -> Grik2+Grik5 (non-protein signaling; PMID 24155668, 31776169, 32594024)
157. Slc1a3+Gls2 -> Grik3+Grik5 (non-protein signaling; PMID 24155668, 31776169, 32594024)
158. Slc1a3+Gls2 -> Grin1+Grin2a (non-protein signaling; PMID 24155668, 31776169, 32594024)
159. Slc1a3+Gls2 -> Grin1+Grin2b (non-protein signaling; PMID 24155668, 31776169, 32594024)
160. Slc1a3+Gls2 -> Grin1+Grin2c (non-protein signaling; PMID 24155668, 31776169, 32594024)
161. Slc1a3+Gls2 -> Grin1+Grin2d (non-protein signaling; PMID 24155668, 31776169, 32594024)
162. Slc1a6+Gls2 -> Grik1+Grik4 (non-protein signaling; PMID 24155668, 31776169, 32594024)
163. Slc1a6+Gls2 -> Grik2+Grik4 (non-protein signaling; PMID 24155668, 31776169, 32594024)
164. Slc1a6+Gls2 -> Grik3+Grik4 (non-protein signaling; PMID 24155668, 31776169, 32594024)
165. Slc1a6+Gls2 -> Grik1+Grik5 (non-protein signaling; PMID 24155668, 31776169, 32594024)
166. Slc1a6+Gls2 -> Grik2+Grik5 (non-protein signaling; PMID 24155668, 31776169, 32594024)
167. Slc1a6+Gls2 -> Grik3+Grik5 (non-protein signaling; PMID 24155668, 31776169, 32594024)
168. Slc1a6+Gls2 -> Grin1+Grin2a (non-protein signaling; PMID 24155668, 31776169, 32594024)
169. Slc1a6+Gls2 -> Grin1+Grin2b (non-protein signaling; PMID 24155668, 31776169, 32594024)
170. Slc1a6+Gls2 -> Grin1+Grin2c (non-protein signaling; PMID 24155668, 31776169, 32594024)
171. Slc1a6+Gls2 -> Grin1+Grin2d (non-protein signaling; PMID 24155668, 31776169, 32594024)
172. Slc1a7+Gls2 -> Grik1+Grik4 (non-protein signaling; PMID 24155668, 31776169, 32594024)
173. Slc1a7+Gls2 -> Grik2+Grik4 (non-protein signaling; PMID 24155668, 31776169, 32594024)
174. Slc1a7+Gls2 -> Grik3+Grik4 (non-protein signaling; PMID 24155668, 31776169, 32594024)
175. Slc1a7+Gls2 -> Grik1+Grik5 (non-protein signaling; PMID 24155668, 31776169, 32594024)
176. Slc1a7+Gls2 -> Grik2+Grik5 (non-protein signaling; PMID 24155668, 31776169, 32594024)
177. Slc1a7+Gls2 -> Grik3+Grik5 (non-protein signaling; PMID 24155668, 31776169, 32594024)
178. Slc1a7+Gls2 -> Grin1+Grin2a (non-protein signaling; PMID 24155668, 31776169, 32594024)
179. Slc1a7+Gls2 -> Grin1+Grin2b (non-protein signaling; PMID 24155668, 31776169, 32594024)
180. Slc1a7+Gls2 -> Grin1+Grin2c (non-protein signaling; PMID 24155668, 31776169, 32594024)
181. Slc1a7+Gls2 -> Grin1+Grin2d (non-protein signaling; PMID 24155668, 31776169, 32594024)

Ligand-side genes: Cbln1 (Cerebellin-1); Gls (Glutaminase kidney isoform, mitochondrial); Gls2 (Glutaminase liver isoform, mitochondrial); Nrxn1 (Neurexin-1); Slc17a6 (Vesicular glutamate transporter 2); Slc17a7 (Vesicular glutamate transporter 1); Slc17a8 (Vesicular glutamate transporter 3); Slc1a1 (Excitatory amino acid transporter 3); Slc1a2 (Excitatory amino acid transporter 2); Slc1a3 (Excitatory amino acid transporter 1); Slc1a6 (Excitatory amino acid transporter 4); Slc1a7 (Excitatory amino acid transporter 5)
Receptor genes: Gria1 (Glutamate receptor 1); Gria2 (Glutamate receptor 2); Gria3 (Glutamate receptor 3); Gria4 (Glutamate receptor 4); Grid2 (Glutamate receptor ionotropic, delta-2); Grik1 (Glutamate receptor ionotropic, kainate 1); Grik2 (Glutamate receptor ionotropic, kainate 2); Grik3 (Glutamate receptor ionotropic, kainate 3); Grik4 (Glutamate receptor ionotropic, kainate 4); Grik5 (Glutamate receptor ionotropic, kainate 5); Grin1 (Glutamate receptor ionotropic, NMDA 1); Grin2a (Glutamate receptor ionotropic, NMDA 2A); Grin2b (Glutamate receptor ionotropic, NMDA 2B); Grin2c (Glutamate receptor ionotropic, NMDA 2C); Grin2d (Glutamate receptor ionotropic, NMDA 2D); Grm1 (Metabotropic glutamate receptor 1); Grm2 (Metabotropic glutamate receptor 2); Grm3 (Metabotropic glutamate receptor 3); Grm4 (Metabotropic glutamate receptor 4); Grm5 (Metabotropic glutamate receptor 5); Grm6 (Metabotropic glutamate receptor 6); Grm7 (Metabotropic glutamate receptor 7); Grm8 (Metabotropic glutamate receptor 8)